RHEA:19189: pyruvate dehydrogenase (acetyl-transferring)

Enzyme classification: EC 1.2.4.1, pyruvate dehydrogenase (acetyl-transferring)
Equation: N(6)-[(R)-lipoyl]-L-lysyl-[protein] + pyruvate + H(+) = N(6)-[(R)-S(8)-acetyldihydrolipoyl]-L-lysyl-[protein] + CO2
Left side:
- N(6)-[(R)-lipoyl]-L-lysyl-[protein]: GENERIC:10474; reactive part N(6)-[(R)-lipoyl]-L-lysine residue (CHEBI:83099)
- pyruvate: CHEBI:15361; formula C3H3O3, charge -1; SMILES CC(=O)C(=O)[O-]
- H(+) [hydron]: CHEBI:15378; formula H, charge 1; SMILES [H+]
Right side:
- N(6)-[(R)-S(8)-acetyldihydrolipoyl]-L-lysyl-[protein]: GENERIC:10478; reactive part N(6)-[(R)-S(8)-acetyldihydrolipoyl]-L-lysine residue (CHEBI:83111)
- CO2 [carbon dioxide]: CHEBI:16526; formula CO2, charge 0; SMILES O=C=O
Reaction SMILES (left to right): *N[C@@H](CCCCNC(=O)CCCC[C@@H]1CCSS1)C(*)=O.CC(=O)C(=O)[O-].[H+]>>*N[C@@H](CCCCNC(=O)CCCC[C@@H](S)CCSC(C)=O)C(*)=O.O=C=O
Status: approved, chemically balanced.
Gene Ontology function: GO:0004739 pyruvate dehydrogenase (acetyl-transferring) activity
Cross-references: EcoCyc RXN0-1134; MetaCyc RXN0-1134; KEGG R01699

Enzymes curated in Swiss-Prot (120 proteins, 70 organisms):
- Corynebacterium glutamicum (strain ATCC 13032 / DSM 20300 / JCM 1318 / BCRC 11384 / CCUG 27702 / LMG 3730 / NBRC 12168 / NCIMB 10025 / NRRL B-2784 / 534): aceE, Pyruvate dehydrogenase E1 component (Q8NNF6; experimental; PMID:20675489)
- Homo sapiens (Human): PDHA1, Pyruvate dehydrogenase E1 component subunit alpha, somatic form, mitochondrial (P08559; physiological direction left-to-right; experimental; PMID:17474719, PMID:19081061, PMID:7782287); PDHB, Pyruvate dehydrogenase E1 component subunit beta, mitochondrial (P11177; physiological direction left-to-right; experimental; PMID:19081061); PDHA2, Pyruvate dehydrogenase E1 component subunit alpha, testis-specific form, mitochondrial (P29803; physiological direction left-to-right; experimental; PMID:16436377)
- Mus musculus (Mouse): Pdha1, Pyruvate dehydrogenase E1 component subunit alpha, somatic form, mitochondrial (P35486; physiological direction left-to-right; experimental; PMID:11708858, PMID:20841503); Pdha2, Pyruvate dehydrogenase E1 component subunit alpha, testis-specific form, mitochondrial (P35487; physiological direction left-to-right; by similarity); Pdhb, Pyruvate dehydrogenase E1 component subunit beta, mitochondrial (Q9D051; physiological direction left-to-right; by similarity)
- Mycobacterium tuberculosis (strain ATCC 25618 / H37Rv): aceE, Pyruvate dehydrogenase E1 component (P9WIS9; experimental; PMID:16045627)
- Rattus norvegicus (Rat): Pdha1, Pyruvate dehydrogenase E1 component subunit alpha, somatic form, mitochondrial (P26284; physiological direction left-to-right; by similarity); Pdhb, Pyruvate dehydrogenase E1 component subunit beta, mitochondrial (P49432; physiological direction left-to-right; by similarity); Pdha2, Pyruvate dehydrogenase E1 component subunit alpha, testis-specific form, mitochondrial (Q06437; physiological direction left-to-right; experimental; PMID:9787790)
- Schizosaccharomyces pombe (strain 972 / ATCC 24843) (Fission yeast): pdb1, Pyruvate dehydrogenase E1 component subunit beta, mitochondrial (Q09171; experimental; PMID:7828917); pda1, Pyruvate dehydrogenase E1 component subunit alpha, mitochondrial (Q10489)
- Sus scrofa (Pig): PDHA1, Pyruvate dehydrogenase E1 component subunit alpha, somatic form, mitochondrial (P29804; physiological direction left-to-right; experimental; PMID:227365)
- Thermochaetoides thermophila (strain DSM 1495 / CBS 144.50 / DAOM 24625 / IMI 039719) (Chaetomium thermophilum): CTHT_0006350, Pyruvate dehydrogenase E1 component subunit beta, mitochondrial (G0RYE0; physiological direction left-to-right; experimental; PMID:33567276, PMID:34836937); CTHT_0069820, Pyruvate dehydrogenase E1 component subunit alpha, mitochondrial (G0SHF3; physiological direction left-to-right; experimental; PMID:33567276, PMID:34836937)
- Acholeplasma laidlawii: pdhA, Pyruvate dehydrogenase E1 component subunit alpha (P35485); pdhB, Pyruvate dehydrogenase E1 component subunit beta (P35488)
- Arabidopsis thaliana (Mouse-ear cress): PDH-E1 ALPHA, Pyruvate dehydrogenase E1 component subunit alpha-3, chloroplastic (O24457); E1-BETA-2, Pyruvate dehydrogenase E1 component subunit beta-3, chloroplastic (O64688); E1 ALPHA, Pyruvate dehydrogenase E1 component subunit alpha-1, mitochondrial (P52901); PDH2, Pyruvate dehydrogenase E1 component subunit beta-1, mitochondrial (Q38799); IAR4, Pyruvate dehydrogenase E1 component subunit alpha-2, mitochondrial (Q8H1Y0); PDH-E1 BETA, Pyruvate dehydrogenase E1 component subunit beta-2, chloroplastic (Q9C6Z3)
- Ascaris suum (Pig roundworm) (Ascaris lumbricoides): Pyruvate dehydrogenase E1 component subunit alpha type I, mitochondrial (P26267); Pyruvate dehydrogenase E1 component subunit alpha type II, mitochondrial (P26268); Pyruvate dehydrogenase E1 component subunit beta, mitochondrial (P26269)
- Azotobacter vinelandii: Pyruvate dehydrogenase E1 component (P10801)
- Bacillus cereus: pdhA, Pyruvate dehydrogenase E1 component subunit alpha (Q4MTG0; by similarity)
- Bacillus subtilis (strain 168): pdhA, Pyruvate dehydrogenase E1 component subunit alpha (P21881); pdhB, Pyruvate dehydrogenase E1 component subunit beta (P21882)
- Bos taurus (Bovine): PDHA1, Pyruvate dehydrogenase E1 component subunit alpha, somatic form, mitochondrial (A7MB35; physiological direction left-to-right; by similarity); PDHB, Pyruvate dehydrogenase E1 component subunit beta, mitochondrial (P11966; physiological direction left-to-right; by similarity)
- Buchnera aphidicola subsp. Acyrthosiphon pisum (strain APS) (Acyrthosiphon pisum symbiotic bacterium): aceE, Pyruvate dehydrogenase E1 component (P57301)
- Buchnera aphidicola subsp. Baizongia pistaciae (strain Bp): aceE, Pyruvate dehydrogenase E1 component (Q89AR0)
- Buchnera aphidicola subsp. Schizaphis graminum (strain Sg): aceE, Pyruvate dehydrogenase E1 component (Q8K9T9)
- Caenorhabditis elegans: pdhb-1, Pyruvate dehydrogenase E1 component subunit beta, mitochondrial (O44451; by similarity); pdha-1, Probable pyruvate dehydrogenase E1 component subunit alpha, mitochondrial (P52899)
- Canis lupus familiaris (Dog) (Canis familiaris): PDHA1, Pyruvate dehydrogenase E1 component subunit alpha, somatic form, mitochondrial (P49823; physiological direction left-to-right; by similarity)
- Chaetosphaeridium globosum (Charophycean green alga) (Herposteiron globosum): pdhB, Pyruvate dehydrogenase E1 component subunit beta (Q8MA03)
- Chara vulgaris (Common stonewort): pdhB, Pyruvate dehydrogenase E1 component subunit beta (Q1ACL0)
- Chlorokybus atmophyticus (Soil alga): pdhB, Pyruvate dehydrogenase E1 component subunit beta (A2CI50)
- Cupriavidus necator (strain ATCC 17699 / DSM 428 / KCTC 22496 / NCIMB 10442 / H16 / Stanier 337) (Ralstonia eutropha): pdhA, Pyruvate dehydrogenase E1 component (Q59097)
- Cyanidioschyzon merolae (strain NIES-3377 / 10D) (Unicellular red alga): pdhB, Pyruvate dehydrogenase E1 component subunit beta (Q85FX1)
- Cyanidium caldarium (Red alga): pdhB, Pyruvate dehydrogenase E1 component subunit beta (Q9TLS3)
- Dictyostelium discoideum (Social amoeba): pdhA, Pyruvate dehydrogenase E1 component subunit alpha, mitochondrial (Q54C70); pdhB, Pyruvate dehydrogenase E1 component subunit beta, mitochondrial (Q86HX0)
- Drosophila melanogaster (Fruit fly): Pdhb, Pyruvate dehydrogenase E1 component subunit beta, mitochondrial (Q7K5K3; by sequence model)
- Escherichia coli (strain K12): aceE, Pyruvate dehydrogenase E1 component (P0AFG8)
- Escherichia coli O157:H7: aceE, Pyruvate dehydrogenase E1 component (P0AFG9)
- Geobacillus stearothermophilus (Bacillus stearothermophilus): pdhA, Pyruvate dehydrogenase E1 component subunit alpha (P21873); pdhB, Pyruvate dehydrogenase E1 component subunit beta (P21874)
- Gracilaria tenuistipitata var. liui (Red alga): pdhB, Pyruvate dehydrogenase E1 component subunit beta (Q6B8T1)
- Haemophilus influenzae (strain ATCC 51907 / DSM 11121 / KW20 / Rd): aceE, Pyruvate dehydrogenase E1 component (P45119)
- Kluyveromyces lactis (strain ATCC 8585 / CBS 2359 / DSM 70799 / NBRC 1267 / NRRL Y-1140 / WM37) (Yeast) (Candida sphaerica): PDA1, Pyruvate dehydrogenase E1 component subunit alpha, mitochondrial (O13366)
- Leifsonia xyli subsp. xyli (strain CTCB07): pdhB, Pyruvate dehydrogenase E1 component subunit beta (Q6ABX8)
- Macaca fascicularis (Crab-eating macaque) (Cynomolgus monkey): PDHA1, Pyruvate dehydrogenase E1 component subunit alpha, somatic form, mitochondrial (Q8HXW9; physiological direction left-to-right; by similarity)
- Mesocricetus auratus (Golden hamster): PDHB, Pyruvate dehydrogenase E1 component subunit beta, mitochondrial (P86222; physiological direction left-to-right; by similarity)
- Mesostigma viride (Green alga): pdhB, Pyruvate dehydrogenase E1 component subunit beta (Q9MUR4)
- Mycobacterium tuberculosis (strain CDC 1551 / Oshkosh): aceE, Pyruvate dehydrogenase E1 component (P9WIS8; by similarity)
- Mycolicibacterium smegmatis (strain ATCC 700084 / mc(2)155) (Mycobacterium smegmatis): aceE, Pyruvate dehydrogenase E1 component (A0R0B0)
- Mycoplasmoides genitalium (strain ATCC 33530 / DSM 19775 / NCTC 10195 / G37) (Mycoplasma genitalium): pdhB, Pyruvate dehydrogenase E1 component subunit beta (P47515); pdhA, Pyruvate dehydrogenase E1 component subunit alpha (P47516)
- Mycoplasmoides pneumoniae (strain ATCC 29342 / M129 / Subtype 1) (Mycoplasma pneumoniae): pdhA, Pyruvate dehydrogenase E1 component subunit alpha (P75390); pdhB, Pyruvate dehydrogenase E1 component subunit beta (P75391)
- Oryza sativa subsp. japonica (Rice): Os09g0509200, Pyruvate dehydrogenase E1 component subunit beta-2, mitochondrial (Q0J0H4); Os03g0645100, Pyruvate dehydrogenase E1 component subunit beta-4, chloroplastic (Q10G39); Os12g0616900, Pyruvate dehydrogenase E1 component subunit beta-3, chloroplastic (Q2QM55); Os06g0246500, Pyruvate dehydrogenase E1 component subunit alpha-2, mitochondrial (Q654V6); Os08g0536000, Pyruvate dehydrogenase E1 component subunit beta-1, mitochondrial (Q6Z1G7); Os02g0739600, Pyruvate dehydrogenase E1 component subunit alpha-1, mitochondrial (Q6Z5N4); Os04g0119400, Pyruvate dehydrogenase E1 component subunit alpha-3, chloroplastic (Q7XTJ3)
- Pan troglodytes (Chimpanzee): PDHA1, Pyruvate dehydrogenase E1 component subunit alpha, somatic form, mitochondrial (A5A6L0; physiological direction left-to-right; by similarity)
- Pisum sativum (Garden pea) (Lathyrus oleraceus): Pyruvate dehydrogenase E1 component subunit alpha, mitochondrial (P52902); Pyruvate dehydrogenase E1 component subunit beta, mitochondrial (P52904)
- Pongo abelii (Sumatran orangutan) (Pongo pygmaeus abelii): PDHA1, Pyruvate dehydrogenase E1 component subunit alpha, somatic form, mitochondrial (Q5R490; physiological direction left-to-right; by similarity); PDHB, Pyruvate dehydrogenase E1 component subunit beta, mitochondrial (Q5RE79; physiological direction left-to-right; by similarity)
- Porphyra purpurea (Red seaweed) (Ulva purpurea): pdhB, Pyruvate dehydrogenase E1 component subunit beta (P51266); pdhA, Pyruvate dehydrogenase E1 component subunit alpha (P51267)
- Pseudomonas aeruginosa (strain ATCC 15692 / DSM 22644 / CIP 104116 / JCM 14847 / LMG 12228 / 1C / PRS 101 / PAO1): aceE, Pyruvate dehydrogenase E1 component (Q59637)
- Pyropia yezoensis (Susabi-nori) (Porphyra yezoensis): pdhA, Pyruvate dehydrogenase E1 component subunit alpha (Q1XDM0); pdhB, Pyruvate dehydrogenase E1 component subunit beta (Q1XDM1)
- Rhizobium meliloti (strain 1021) (Ensifer meliloti) (Sinorhizobium meliloti): pdhB, Pyruvate dehydrogenase E1 component subunit beta (Q9R9N4); pdhA, Pyruvate dehydrogenase E1 component subunit alpha (Q9R9N5)
- Rickettsia bellii (strain RML369-C): pdhB, Pyruvate dehydrogenase E1 component subunit beta (Q1RJX3); pdhA, Pyruvate dehydrogenase E1 component subunit alpha (Q1RJX4)
- Rickettsia conorii (strain ATCC VR-613 / Malish 7): pdhB, Pyruvate dehydrogenase E1 component subunit beta (Q92IS2); pdhA, Pyruvate dehydrogenase E1 component subunit alpha (Q92IS3)
- Rickettsia felis (strain ATCC VR-1525 / URRWXCal2) (Rickettsia azadi): pdhA, Pyruvate dehydrogenase E1 component subunit alpha (Q4UKQ6); pdhB, Pyruvate dehydrogenase E1 component subunit beta (Q4UKQ7)
- Rickettsia prowazekii (strain Madrid E): pdhB, Pyruvate dehydrogenase E1 component subunit beta (Q9ZDR3); pdhA, Pyruvate dehydrogenase E1 component subunit alpha (Q9ZDR4)
- Rickettsia typhi (strain ATCC VR-144 / Wilmington): pdhB, Pyruvate dehydrogenase E1 component subunit beta (Q68XA8); pdhA, Pyruvate dehydrogenase E1 component subunit alpha (Q68XA9)
- Saccharomyces cerevisiae (strain ATCC 204508 / S288c) (Baker's yeast): PDA1, Pyruvate dehydrogenase E1 component subunit alpha, mitochondrial (P16387); PDB1, Pyruvate dehydrogenase E1 component subunit beta, mitochondrial (P32473; physiological direction left-to-right; curator inference; PMID:8433986)
- Sminthopsis macroura (Stripe-faced dunnart): PDHA, Pyruvate dehydrogenase E1 component subunit alpha, mitochondrial (P52900)
- Solanum tuberosum (Potato): Pyruvate dehydrogenase E1 component subunit alpha, mitochondrial (P52903); Pyruvate dehydrogenase E1 component subunit beta, mitochondrial (P81419)
- Staphylococcus aureus: pdhB, Pyruvate dehydrogenase E1 component subunit beta (P0A0A3)
- Staphylococcus aureus (strain COL): pdhB, Pyruvate dehydrogenase E1 component subunit beta (Q5HGZ0); pdhA, Pyruvate dehydrogenase E1 component subunit alpha (Q5HGZ1)
- Staphylococcus aureus (strain MRSA252): pdhB, Pyruvate dehydrogenase E1 component subunit beta (Q6GHZ1); pdhA, Pyruvate dehydrogenase E1 component subunit alpha (Q6GHZ2)
- Staphylococcus aureus (strain MSSA476): pdhB, Pyruvate dehydrogenase E1 component subunit beta (Q6GAC0); pdhA, Pyruvate dehydrogenase E1 component subunit alpha (Q6GAC1)
- Staphylococcus aureus (strain MW2): pdhB, Pyruvate dehydrogenase E1 component subunit beta (P0A0A2); pdhA, Pyruvate dehydrogenase E1 component subunit alpha (P60090)
- Staphylococcus aureus (strain Mu50 / ATCC 700699): pdhB, Pyruvate dehydrogenase E1 component subunit beta (P0A0A1); pdhA, Pyruvate dehydrogenase E1 component subunit alpha (P60089)
- Staphylococcus aureus (strain N315): pdhB, Pyruvate dehydrogenase E1 component subunit beta (P99063); pdhA, Pyruvate dehydrogenase E1 component subunit alpha (Q820A6)
- Staphylococcus epidermidis (strain ATCC 12228 / FDA PCI 1200): pdhB, Pyruvate dehydrogenase E1 component subunit beta (Q8CPN2); pdhA, Pyruvate dehydrogenase E1 component subunit alpha (Q8CPN3)
- Staphylococcus epidermidis (strain ATCC 35984 / DSM 28319 / BCRC 17069 / CCUG 31568 / BM 3577 / RP62A): pdhB, Pyruvate dehydrogenase E1 component subunit beta (Q5HQ75); pdhA, Pyruvate dehydrogenase E1 component subunit alpha (Q5HQ76)
- Staurastrum punctulatum (Green alga) (Cosmoastrum punctulatum): pdhB, Pyruvate dehydrogenase E1 component subunit beta (Q32RS0)
- Zygnema circumcarinatum (Green alga): pdhB, Pyruvate dehydrogenase E1 component subunit beta (Q32RM2)
- Zymomonas mobilis subsp. mobilis (strain ATCC 31821 / ZM4 / CP4): pdhA, Pyruvate dehydrogenase E1 component subunit alpha (O66112); pdhB, Pyruvate dehydrogenase E1 component subunit beta (O66113)

Literature: PMID:13749426, PMID:10966480, PMID:13158180
